Reaction: alpha-lactose (MNXM1104434) + H2O (WATER) = alpha-D-glucose (MNXM1105027) + beta-D-galactose (MNXM112)
Mass and charge balanced.
Compounds:
- alpha-lactose (MNXM1104434; chebi:36219), C12H22O11, charge 0, SMILES OC[C@H]1O[C@@H](O[C@H]2[C@H](O)[C@@H](O)[C@@H](O)O[C@@H]2CO)[C@H](O)[C@@H](O)[C@H]1O
- H2O (WATER; mnx:WATER), H2O, charge 0, SMILES [H]O[H]
- alpha-D-glucose (MNXM1105027; chebi:17925), C6H12O6, charge 0, SMILES OC[C@H]1O[C@H](O)[C@H](O)[C@@H](O)[C@@H]1O
- beta-D-galactose (MNXM112; chebi:27667), C6H12O6, charge 0, SMILES OC[C@H]1O[C@@H](O)[C@H](O)[C@@H](O)[C@H]1O

The same reaction in each source database:
- ModelSEED: H2O + LACT = beta D-Galactose + alpha-D-Glucose

Names: R06098; Lactose galactohydrolase; rxn662_p; lactase; beta-galactosidase
EC numbers: 3.2.1.108 (lactase); 3.2.1.23 (beta-galactosidase)
Source identifiers: ModelSEED rxn15582, ModelSEED rxn32517
MetaNetX MNXR173466
